Compound: Probenecid
KEGG compound C07372

Properties:
  Formula: C13H19NO4S
  Exact mass: 285.1035
  Mol weight: 285.36

Comment:
  Same as: D00475

Cross-references:
  CAS: 57-66-9
  PubChem: 9576
  ChEBI: 8426
  PDB-CCD: RTO[PDBj]
  J-GLOBAL: J1.382J
